A KEGG ortholog group

[Functional classification]
  KEGG Orthology (KO) > Brite Hierarchies > Protein families: genetic information processing > Ubiquitin system
  Ubiquitin system > Ubiquitin ligases (E3) > Multi subunit Ring-finger type E3 > Cul3 complex > Adoptor and target recognizing subunit (BTB)

The ortholog described above: zinc finger and BTB domain-containing protein 46
KEGG ortholog K10517
Symbol: ZBTB46, BTBD4

[Genes in model organisms]
  Homo sapiens (human): ZBTB46
  Mus musculus (house mouse): Zbtb46
  Rattus norvegicus (rat): Zbtb46
  Danio rerio (zebrafish): zbtb46

[References]
  Shin EJ et al. DeSUMOylating isopeptidase: a second class of SUMO protease. EMBO Rep 13:339-46 (2012) doi:10.1038/embor.2012.3
